Stilbene, coumarine and lignin biosynthesis in Mus musculus
Subsystem of iMM1415, a genome-scale metabolic model of Mus musculus. It holds 1 reaction and 1 gene.

reaction | equation | compartment | EC | gene rule | PMID
4-Coumarate:oxygen oxidoreductase | 2 Trans 4 Hydroxycinnamate C9H7O3 + O2 => 2 3,4-Dihydroxy-trans-cinnamate | cytosol | - | Tyr | -